SBML model, repository biomodels-net/path2models: Systemic lupus erythematosus

Organism: Homo sapiens
Annotated as: KEGG hsa05322

Model of “Systemic lupus erythematosus” in “Homo sapiens (human)”
Systemic lupus erythematosus (SLE) is a prototypic autoimmune disease characterised by the production of IgG autoantibodies that are specific for self-antigens, such as DNA, nuclear proteins and certain cytoplasmic components, in association with a diverse array of clinical manifestations. The primary pathological findings in patients with SLE are those of inflammation, vasculitis, immune complex deposition, and vasculopathy. Immune complexes comprising autoantibody and self-antigen is deposited particulary in the renal glomeruli and mediate a systemic inflammatory response by activating complement or via Fc{gamma}R-mediated neutrophil and macrophage activation. Activation of complement (C5) leads to injury both through formation of the membrane attack complex (C5b-9) or by generation of the anaphylatoxin and cell activator C5a. Neutrophils and macrophages cause tissue injury by the release of oxidants and proteases.
Original Entry
KGML comment: “Creation date: Aug 21, 2009 13:37:03 +0900 (JST)”
KGML version was: 0.71

Compartments: Systemic lupus erythematosus (size 1)

Species
- FCGR: symbol qual_FCGR; KEGG hsa:2209; KEGG hsa:2212; KEGG hsa:2213; KEGG hsa:2214; KEGG hsa:2215; KEGG hsa:9103; GeneID 2209; GeneID 2212. Original Kegg Entry Description for “FCGR1A, CD64, CD64A, FCRI, FLJ18345, IGFR1”: Fc fragment of IgG, high affinity Ia, receptor (CD64) Description for “FCGR2A, CD32, CD32A, CDw32, FCG2, FCGR2, FCGR2A1, FcGR, IGFR2, MGC23887, MGC30032”: Fc fragment of IgG, low affinity IIa, receptor (CD32) Description for “FCGR2B, CD32, CD32B, FCG2, FCGR2, IGFR2”: Fc fragment of IgG, low affinity IIb, receptor (CD32) Description for “FCGR3A, CD16, CD16A, FCG3, FCGR3, FCGRIII, FCR-10, FCRIII, FCRIIIA, IGFR3”: Fc fragment of IgG, low affinity IIIa, receptor (CD16a) Description for “FCGR3B, CD16, CD16b, FCG3, FCG
- H2O2: symbol qual_H2O2; KEGG C00027; CHEBI:16240. Original Kegg Entry Oxydol All given names: Hydrogen peroxide H2O2 Oxydol Formula: H2O2
- ELANE: symbol qual_ELANE; KEGG hsa:1991; GeneID 1991; OMIM:130130; Ensembl ENSG00000197561; UniProt P08246 ELANE; hgnc HGNC:3309; EC 3.4.21.37. Original Kegg Entry Description for “ELANE, ELA2, GE, HLE, HNE, NE, PMN-E, SCN1”: elastase, neutrophil expressed
- CTSG: symbol qual_CTSG; KEGG hsa:1511; GeneID 1511; OMIM:116830; Ensembl ENSG00000100448; UniProt P08311 CTSG; hgnc HGNC:2532; EC 3.4.21.20. Original Kegg Entry Description for “CTSG, CATG, CG, MGC23078”: cathepsin G (EC:3.4.21.20)
- C5: symbol qual_C5; KEGG hsa:727; GeneID 727; OMIM:120900; Ensembl ENSG00000106804; UniProt P01031 C5; hgnc HGNC:1331. Original Kegg Entry Description for “C5, CPAMD4, FLJ17816, FLJ17822, MGC142298”: complement component 5
- C4A: symbol qual_C4A; KEGG hsa:720; KEGG hsa:721; GeneID 720; GeneID 721; OMIM:120810; OMIM:120820; Ensembl ENSG00000244731; Ensembl ENSG00000224389. Original Kegg Entry Description for “C4A, C4, C4A2, C4A3, C4A4, C4A6, C4S, CO4, CPAMD2, MGC164979, RG”: complement component 4A (Rodgers blood group) Description for “C4B, C4B1, C4B12, C4B2, C4B3, C4B5, C4F, CH, CO4, CPAMD3, FLJ60561, MGC164979”: complement component 4B (Chido blood group)
- C3: symbol qual_C3; KEGG hsa:718; GeneID 718; OMIM:120700; Ensembl ENSG00000125730; UniProt P01024 C3; hgnc HGNC:1318. Original Kegg Entry Description for “C3, AHUS5, ARMD9, ASP, CPAMD1”: complement component 3
- C2: symbol qual_C2; KEGG hsa:717; GeneID 717; OMIM:613927; Ensembl ENSG00000166278; UniProt P06681 C2; UniProt Q53HP3; UniProt Q5JP69; UniProt B4DV20 C2. Original Kegg Entry Description for “C2, CO2, DKFZp779M0311”: complement component 2 (EC:3.4.21.43)
- C1S: symbol qual_C1S; KEGG hsa:716; GeneID 716; OMIM:120580; Ensembl ENSG00000182326; UniProt P09871 C1S; hgnc HGNC:1247; EC 3.4.21.42. Original Kegg Entry Description for “C1S, FLJ44757”: complement component 1, s subcomponent (EC:3.4.21.42)
- C1Q: symbol qual_C1Q; KEGG hsa:712; KEGG hsa:713; KEGG hsa:714; GeneID 712; GeneID 713; GeneID 714; OMIM:120550; OMIM:120570. Original Kegg Entry Description for “C1QA”: complement component 1, q subcomponent, A chain Description for “C1QB”: complement component 1, q subcomponent, B chain Description for “C1QC, C1Q-C, C1QG, FLJ27103”: complement component 1, q subcomponent, C chain
- C1R: symbol qual_C1R; KEGG hsa:715; GeneID 715; OMIM:613785; Ensembl ENSG00000159403; UniProt P00736 C1R; hgnc HGNC:1246; EC 3.4.21.41. Original Kegg Entry Description for “C1R”: complement component 1, r subcomponent (EC:3.4.21.41)
- C6: symbol qual_C6; KEGG hsa:729; GeneID 729; OMIM:217050; Ensembl ENSG00000039537; UniProt P13671 C6; hgnc HGNC:1339. Original Kegg Entry Description for “C6”: complement component 6
- C7: symbol qual_C7; KEGG hsa:730; GeneID 730; OMIM:217070; Ensembl ENSG00000112936; UniProt P10643 C7; UniProt Q05CI3; hgnc HGNC:1346. Original Kegg Entry Description for “C7”: complement component 7
- C8A: symbol qual_C8A; KEGG hsa:731; KEGG hsa:732; KEGG hsa:733; GeneID 731; GeneID 732; GeneID 733; OMIM:120950; OMIM:120960. Original Kegg Entry Description for “C8A”: complement component 8, alpha polypeptide Description for “C8B, MGC163447”: complement component 8, beta polypeptide Description for “C8G, C8C, MGC142186”: complement component 8, gamma polypeptide
- C8A: symbol qual_C8A_1; KEGG hsa:727; KEGG hsa:729; KEGG hsa:730; KEGG hsa:731; KEGG hsa:732; KEGG hsa:733; GeneID 727; GeneID 729. Original Kegg Entry Description for “C5, CPAMD4, FLJ17816, FLJ17822, MGC142298”: complement component 5 Description for “C6”: complement component 6 Description for “C7”: complement component 7 Description for “C8A”: complement component 8, alpha polypeptide Description for “C8B, MGC163447”: complement component 8, beta polypeptide Description for “C8G, C8C, MGC142186”: complement component 8, gamma polypeptide
- C9: symbol qual_C9; KEGG hsa:735; GeneID 735; OMIM:120940; Ensembl ENSG00000113600; UniProt P02748 C9; hgnc HGNC:1358. Original Kegg Entry Description for “C9”: complement component 9
- TNF: symbol qual_TNF; KEGG hsa:7124; GeneID 7124; OMIM:191160; Ensembl ENSG00000232810; UniProt P01375 TNF; UniProt C1K3N5; UniProt Q5STB3; hgnc HGNC:11892. Original Kegg Entry Description for “TNF, DIF, TNF-alpha, TNFA, TNFSF2”: tumor necrosis factor
- IFNG: symbol qual_IFNG; KEGG hsa:3458; GeneID 3458; OMIM:147570; Ensembl ENSG00000111537; UniProt P01579 IFNG; hgnc HGNC:5438. Original Kegg Entry Description for “IFNG, IFG, IFI”: interferon, gamma
- IL10: symbol qual_IL10; KEGG hsa:3586; GeneID 3586; OMIM:124092; Ensembl ENSG00000136634; UniProt P22301 IL10; UniProt Q6FGW4; hgnc HGNC:5962. Original Kegg Entry Description for “IL10, CSIF, IL-10, IL10A, MGC126450, MGC126451, TGIF”: interleukin 10
- CD8: symbol qual_CD8; KEGG hsa:941; KEGG hsa:942; GeneID 941; GeneID 942; OMIM:112203; OMIM:601020; Ensembl ENSG00000121594; Ensembl ENSG00000114013. Original Kegg Entry Description for “CD80, B7, B7-1, B7.1, BB1, CD28LG, CD28LG1, LAB7”: CD80 molecule Description for “CD86, B7-2, B7.2, B70, CD28LG2, LAB72, MGC34413”: CD86 molecule
- CD28: symbol qual_CD28; KEGG hsa:940; GeneID 940; OMIM:186760; Ensembl ENSG00000178562; UniProt P10747 CD28; UniProt B4E0L1; hgnc HGNC:1653. Original Kegg Entry Description for “CD28, MGC138290, Tp44”: CD28 molecule
- HLA-D: symbol qual_HLAD; KEGG hsa:100133583; KEGG hsa:3108; KEGG hsa:3109; KEGG hsa:3111; KEGG hsa:3112; KEGG hsa:3113; KEGG hsa:3115; KEGG hsa:3117. Original Kegg Entry Description for “HLA-DMA, D6S222E, DMA, HLADM, RING6”: major histocompatibility complex, class II, DM alpha Description for “HLA-DMB, D6S221E, RING7”: major histocompatibility complex, class II, DM beta Description for “HLA-DOA, HLA-DNA, HLA-DZA, HLADZ”: major histocompatibility complex, class II, DO alpha Description for “HLA-DOB, DOB, FLJ57033”: major histocompatibility complex, class II, DO beta Description for “HLA-DPA1, DP(W3), DP(W4), HLA-DP1A, HLADP, HLASB, PLT1”: major histocompatibility complex, class II, DP alpha 1 Description for “HLA-DPB1, DPB1, FLJ57621, FLJ610
- CD40LG: symbol qual_CD40LG; KEGG hsa:959; GeneID 959; OMIM:300386; Ensembl ENSG00000102245; UniProt P29965 CD40LG; hgnc HGNC:11935. Original Kegg Entry Description for “CD40LG, CD154, CD40L, HIGM1, IGM, IMD3, T-BAM, TNFSF5, TRAP, gp39, hCD40L”: CD40 ligand
- CD40: symbol qual_CD40; KEGG hsa:958; GeneID 958; OMIM:109535; Ensembl ENSG00000101017; UniProt P25942 CD40; hgnc HGNC:11919. Original Kegg Entry Description for “CD40, Bp50, CDW40, MGC9013, TNFRSF5, p50”: CD40 molecule, TNF receptor superfamily member 5
- T cell receptor signaling pathway: symbol qual_T_cell_receptor_signaling_pathway; KEGG hsa04660; GO:0050852. Original Kegg Entry T cell receptor signaling pathway - Homo sapiens (human)
- Cell adhesion molecules (CAMs): symbol qual_Cell_adhesion_molecules_CAMs; KEGG hsa04514; GO:0050839. Original Kegg Entry Cell adhesion molecules (CAMs) - Homo sapiens (human)
- Antigen processing and presentation: symbol qual_Antigen_processing_and_presentation; KEGG hsa04612; GO:0019885; GO:0019886; GO:0042591. Original Kegg Entry Antigen processing and presentation - Homo sapiens (human)
- Cytokine-cytokine receptor interaction: symbol qual_Cytokinecytokine_receptor_interaction; KEGG hsa04060. Original Kegg Entry Cytokine-cytokine receptor interaction - Homo sapiens (human)
- Jak-STAT signaling pathway: symbol qual_JakSTAT_signaling_pathway; KEGG hsa04630; GO:0007259. Original Kegg Entry Jak-STAT signaling pathway - Homo sapiens (human)
- Complement and coagulation cascades: symbol qual_Complement_and_coagulation_cascades; KEGG hsa04610. Original Kegg Entry Complement and coagulation cascades - Homo sapiens (human)
- Leukocyte transendothelial migration: symbol qual_Leukocyte_transendothelial_migration; KEGG hsa04670; GO:0050900. Original Kegg Entry Leukocyte transendothelial migration - Homo sapiens (human)
- B cell receptor signaling pathway: symbol qual_B_cell_receptor_signaling_pathway; KEGG hsa04662; GO:0050853. Original Kegg Entry B cell receptor signaling pathway - Homo sapiens (human)
- Double-stranded DNA: symbol qual_Doublestranded_DNA; KEGG C00434; CHEBI:4705. Original Kegg Entry Double-stranded DNA Formula: C10H17O8PR2(C5H8O5PR)n. C10H17O7PR2(C5H8O6PR)n
- Phosphatidylserine: symbol qual_Phosphatidylserine; KEGG C02737; CHEBI:11750. Original Kegg Entry L-1-Phosphatidylserine All given names: Phosphatidylserine Phosphatidyl-L-serine 1,2-Diacyl-sn-glycerol 3-phospho-L-serine 3-O-sn-Phosphatidyl-L-serine O3-Phosphatidyl-L-serine L-1-Phosphatidylserine Formula: C8H12NO10PR2
- HIST1H2AB: symbol qual_HIST1H2AB; KEGG hsa:221613; KEGG hsa:3012; KEGG hsa:3013; KEGG hsa:3014; KEGG hsa:3015; KEGG hsa:317772; KEGG hsa:474381; KEGG hsa:474382. Original Kegg Entry Description for “HIST1H2AA, H2AA, H2AFR, bA317E16.2”: histone cluster 1, H2aa Description for “HIST1H2AE, H2A.1, H2A.2, H2A/a, H2AFA”: histone cluster 1, H2ae Description for “HIST1H2AD, H2A.3, H2A/g, H2AFG”: histone cluster 1, H2ad Description for “H2AFX, H2A.X, H2A/X, H2AX”: H2A histone family, member X Description for “H2AFZ, H2A.z, H2A/z, H2AZ, MGC117173”: H2A histone family, member Z Description for “HIST2H2AB”: histone cluster 2, H2ab Description for “H2AFB2, H2A.Bbd, H2AFB3”: H2A histone family, member B2 Description for “H2AFB1, H2A.Bbd”: H2A histone family, member
- HIST1H2BA: symbol qual_HIST1H2BA; KEGG hsa:128312; KEGG hsa:158983; KEGG hsa:255626; KEGG hsa:286436; KEGG hsa:3017; KEGG hsa:3018; KEGG hsa:440689; KEGG hsa:8339. Original Kegg Entry Description for “HIST3H2BB”: histone cluster 3, H2bb Description for “H2BFWT, MGC148130, MGC148131”: H2B histone family, member W, testis-specific Description for “HIST1H2BA, H2BFU, STBP, TSH2B, bA317E16.3”: histone cluster 1, H2ba Description for “H2BFM”: H2B histone family, member M Description for “HIST1H2BD, H2B.1B, H2B/b, H2BFB, HIRIP2, MGC90432, dJ221C16.6”: histone cluster 1, H2bd Description for “HIST1H2BB, H2B.1, H2B/f, H2BFF, MGC119804”: histone cluster 1, H2bb Description for “HIST2H2BF, FLJ35099, FLJ56780, FLJ56787, MGC131639”: histone cluster 2, H2bf Descriptio
- HIST2H3A: symbol qual_HIST2H3A; KEGG hsa:126961; KEGG hsa:3020; KEGG hsa:3021; KEGG hsa:333932; KEGG hsa:440093; KEGG hsa:644950; KEGG hsa:653604; KEGG hsa:8290. Original Kegg Entry Description for “HIST2H3C, H3, H3.2, H3/M, H3F2, H3FM, H3FN, HIST2H3A, HIST2H3D, MGC9629”: histone cluster 2, H3c Description for “H3F3A, H3.3A, H3F3, H3F3B, MGC87782, MGC87783”: H3 histone, family 3A Description for “H3F3B, H3.3B, H3F3A”: H3 histone, family 3B (H3.3B) Description for “HIST2H3A, H3/n, H3/o, HIST2H3C, HIST2H3D”: histone cluster 2, H3a Description for “H3F3C, H3.5”: H3 histone, family 3C Description for “HIST2H3D, HIST2H3A, HIST2H3C”: histone cluster 2, H3d Description for “HIST3H3, H3.4, H3/g, H3FT, H3t, MGC126886, MGC126888”: histone cluster 3, H3 Descripti
- HIST: symbol qual_HIST; KEGG hsa:121504; KEGG hsa:554313; KEGG hsa:8294; KEGG hsa:8359; KEGG hsa:8360; KEGG hsa:8361; KEGG hsa:8362; KEGG hsa:8363. Original Kegg Entry Description for “HIST4H4, H4/p, HIST1H4A, HIST1H4B, HIST1H4C, HIST1H4D, HIST1H4E, HIST1H4F, HIST1H4H, HIST1H4I, HIST1H4J, HIST1H4K, HIST1H4L, HIST2H4A, HIST2H4B, MGC24116”: histone cluster 4, H4 Description for “HIST2H4B, H4/o, HIST1H4A, HIST1H4B, HIST1H4C, HIST1H4D, HIST1H4E, HIST1H4F, HIST1H4H, HIST1H4I, HIST1H4J, HIST1H4K, HIST1H4L, HIST2H4A, HIST4H4”: histone cluster 2, H4b Description for “HIST1H4I, H4/m, H4FM, H4M, HIST1H4A, HIST1H4B, HIST1H4C, HIST1H4D, HIST1H4E, HIST1H4F, HIST1H4H, HIST1H4J, HIST1H4K, HIST1H4L, HIST2H4A, HIST2H4B, HIST4H4”: histone cluster 1, H4i De
- TROVE2: symbol qual_TROVE2; KEGG hsa:6737; KEGG hsa:6738; GeneID 6737; GeneID 6738; OMIM:109092; OMIM:600063; Ensembl ENSG00000132109; Ensembl ENSG00000116747. Original Kegg Entry Description for “TRIM21, RNF81, RO52, SSA, SSA1”: tripartite motif containing 21 Description for “TROVE2, RO60, RORNP, SSA2”: TROVE domain family, member 2
- SNRPB: symbol qual_SNRPB; KEGG hsa:6628; GeneID 6628; OMIM:182282; Ensembl ENSG00000125835; UniProt P14678 SNRPB; UniProt Q66K91; hgnc HGNC:11153. Original Kegg Entry Description for “SNRPB, COD, SNRPB1, Sm-B/B', SmB/B', SmB/SmB', snRNP-B”: small nuclear ribonucleoprotein polypeptides B and B1
- SNRPD: symbol qual_SNRPD; KEGG hsa:6632; KEGG hsa:6634; GeneID 6632; GeneID 6634; OMIM:601063; OMIM:601062; Ensembl ENSG00000167088; Ensembl ENSG00000100028. Original Kegg Entry Description for “SNRPD1, HsT2456, SMD1, SNRPD, Sm-D1”: small nuclear ribonucleoprotein D1 polypeptide 16kDa Description for “SNRPD3, SMD3, Sm-D3”: small nuclear ribonucleoprotein D3 polypeptide 18kDa
- GRIN2A: symbol qual_GRIN2A; KEGG hsa:2903; GeneID 2903; OMIM:138253; Ensembl ENSG00000183454; UniProt Q12879 GRIN2A; UniProt Q547U9; UniProt Q59EW6; UniProt B4DII7. Original Kegg Entry Description for “GRIN2A, EPND, NMDAR2A, NR2A”: glutamate receptor, ionotropic, N-methyl D-aspartate 2A
- ACTN: symbol qual_ACTN; KEGG hsa:81; KEGG hsa:87; KEGG hsa:88; KEGG hsa:89; GeneID 81; GeneID 87; GeneID 88; GeneID 89. Original Kegg Entry Description for “ACTN4, ACTININ-4, DKFZp686K23158, FSGS, FSGS1”: actinin, alpha 4 Description for “ACTN1, FLJ40884, FLJ54432”: actinin, alpha 1 Description for “ACTN2, CMD1AA”: actinin, alpha 2 Description for “ACTN3, MGC117002, MGC117005”: actinin, alpha 3
- SSB: symbol qual_SSB; KEGG hsa:6741; GeneID 6741; OMIM:109090; Ensembl ENSG00000138385; UniProt P05455 SSB; hgnc HGNC:11316. Original Kegg Entry Description for “SSB, LARP3, La”: Sjogren syndrome antigen B (autoantigen La)
- GRIN2B: symbol qual_GRIN2B; KEGG hsa:2904; GeneID 2904; OMIM:138252; Ensembl ENSG00000150086; UniProt Q13224 GRIN2B; hgnc HGNC:4586. Original Kegg Entry Description for “GRIN2B, MGC142178, MGC142180, MRD6, NMDAR2B, NR2B, hNR3”: glutamate receptor, ionotropic, N-methyl D-aspartate 2B
- undefined: symbol qual_undefined; KEGG hsa:720; KEGG hsa:721; KEGG hsa:717. Original Kegg Entry This species is a group, consisting of 2 components: C4A C2

Logical rules
- CD28: 
   inputs: CD8 (activates)
- CD40: 
   inputs: CD40LG (activates)
- C3: 
   inputs: undefined (activates)
- undefined: 
   inputs: undefined (activates)